Curated chemical-gene interactions, Comparative Toxicogenomics Database
Organism: Mus musculus

The compound results in increased expression of mRNA:
- Cbr3 (PMID 21382384)

Compound: diethyl malonate (MeSH C498810)
